Organism: Arabidopsis thaliana
Source: UbiBrowser, known E3 ligase substrates

Substrates (2):
- KRP2 (KIP-related protein 2): PMID 22199232
- ICK1 (Cyclin-dependent kinase inhibitor family protein): PMID 22199232

E3 family: RING
E3 ubiquitin ligase: RKP (uncharacterized protein)
